tarazepide
Rattus norvegicus, Comparative Toxicogenomics Database, MeSH C118031

Interactions in context:
- tarazepide inhibits the reaction [Melatonin results in increased secretion of AMY2A3 protein] (PMID 15009505)
